MNXR183062: reaction in the MetaNetX namespace

Reaction: GDP (MNXM1103285) + beta-D-Gal-(1->4)-[alpha-L-Fuc-(1->3)]-beta-D-GlcNAc-(1->3)-beta-D-Gal-(1->4)-beta-D-GlcNAc-(1->3)-beta-D-Gal-(1->4)-beta-D-Glc-(1<->1')-Cer (MNXM7896) = GDP-L-fucose (MNXM1106004) + nLc6Cer (MNXM4137)
Not balanced or not checked.

The same reaction in each source database:
- ModelSEED rxn39595: GDP-L-fucose + nLc6Cer = GDP + V3Fuc-nLc6Cer
